N-acetyllactosaminide alpha-2,3-sialyltransferase (sialyltransferase 6)
KEGG ortholog K00781
Symbol: ST3GAL3
EC: 2.4.3.6

Reactions catalysed
  CMP-N-acetylneuraminate + Lc4Cer <=> CMP + 3'-isoLM1 (R06153)
  CMP-N-acetylneuraminate + G13054 <=> CMP + G05914 (R09297)

Pathways
  Various types of N-glycan biosynthesis (map00513)
  Other types of O-glycan biosynthesis (map00514)
  Mannose type O-glycan biosynthesis (map00515)
  Glycosaminoglycan biosynthesis - keratan sulfate (map00533)
  Glycosphingolipid biosynthesis - lacto and neolacto series (map00601)
  Metabolic pathways (map01100)

Diseases
  Early infantile epileptic encephalopathy (H00606)
  Autosomal recessive intellectual developmental disorder (H00768)

Functional classification
  KEGG Orthology (KO) > Brite Hierarchies > Protein families: metabolism > Glycosyltransferases
  Enzymes > 2. Transferases > 2.4  Glycosyltransferases > 2.4.3  Sialyltransferases > 2.4.3.6  N-acetyllactosaminide alpha-2,3-sialyltransferase
  Glycosyltransferases > Terminal extension > Sialyltransferase
  Glycosyltransferase reactions [br08203.html] > Sialyltransferase reactions

Genes in model organisms
  Homo sapiens (human): ST3GAL3
  Mus musculus (house mouse): St3gal3
  Rattus norvegicus (rat): St3gal3
  Danio rerio (zebrafish): st3gal3a, st3gal3b

Cross-references
  GO: 0008118
  CAZy: GT29

References
  Kono M et al. Mouse beta-galactoside alpha 2,3-sialyltransferases: comparison of in vitro substrate specificities and tissue specific expression. Glycobiology 7:469-79 (1997) PMID:9184827
